Ortholog: kanamycin kinase
KEGG ortholog K00897
Symbol: aphA
EC: 2.7.1.95

Functional classification:
  KEGG Orthology (KO) > Brite Hierarchies > Protein families: signaling and cellular processes > Antimicrobial resistance genes
  Enzymes > 2. Transferases > 2.7  Transferring phosphorus-containing groups > 2.7.1  Phosphotransferases with an alcohol group as acceptor > 2.7.1.95  kanamycin kinase
  Antimicrobial resistance genes > Gene variants > Aminoglycoside resistance genes > O-Phosphotransferases

Genes in model organisms:
  Mycobacterium tuberculosis H37Rv: Rv3817

Cross-references:
  COG: COG3231
  GO: 0008910
